Pathway figure: Recent advances in the metabolic pathways and microbial production of coenzyme Q
Paper: Recent advances in the metabolic pathways and microbial production of coenzyme Q. Fabien Pierrel, et al. World J Microbiol Biotechnol. 2022;38(4):58. PMC8854274, F2

Caption: Overview of the MEP and MVA pathways. E. coli gene product names in blue represent the reactions of the MEP pathway and enzyme names in green represent the reactions of the MVA pathway in S. cerevisiae
